Pelletierine (cpd03692) in ModelSEED biochemistry

formula C8H16NO, charge 1, mass 141.0; SMILES CC(=O)CC1CCCC[NH2+]1; InChIKey JEIZLWNUBXHADF-UHFFFAOYSA-O

KEGG C06182

Formed in:
- H2O + Acetoacetyl-CoA + Piperideine => CoA + CO2 + Pelletierine (rxn03478)
- N-Methylpelletierine => Pelletierine (rxn03480)
Consumed in:
- Piperideine + Pelletierine <=> Anapheline (rxn03479)